Ortholog: hexaprenyl diphosphate synthase large subunit
KEGG ortholog K21275
Symbol: hexs-b
EC: 2.5.1.83

Reactions catalysed:
- trans,trans-Farnesyl diphosphate + 3 Isopentenyl diphosphate <=> all-trans-Hexaprenyl diphosphate + 3 Diphosphate (R09245)

Pathways:
- Terpenoid backbone biosynthesis (map00900)
- Biosynthesis of secondary metabolites (map01110)

Functional classification:
- KEGG Orthology (KO) > Brite Hierarchies > Protein families: metabolism > Prenyltransferases
- Enzymes > 2. Transferases > 2.5  Transferring alkyl or aryl groups, other than methyl groups > 2.5.1  Transferring alkyl or aryl groups, other than methyl groups (only sub-subclass identified to date) > 2.5.1.83  hexaprenyl diphosphate synthase [(2E,6E)-farnesyl-diphosphate specific]
- Prenyltransferases > Terpene biosynthesis > Prenyl diphosphate synthase

Cross-references:
- COG: COG0142
- GO: 0036423

References:
- Shimizu N et al. Molecular cloning, expression, and characterization of the genes encoding the two essential protein components of Micrococcus luteus B-P 26 hexaprenyl diphosphate synthase. J Bacteriol 180:1578-81 (1998) PMID:9515931
